Pathway figure: Working model for regulation of elicited cell death in soybean roots
Paper: RNAi Silencing of Genes for Elicitation or Biosynthesis of 5-Deoxyisoflavonoids Suppresses Race-Specific Resistance and Hypersensitive Cell Death in Phytophthora sojae Infected Tissues. Terrence L. Graham, et al. Plant Physiol. 2007 Jun;144(2):728-740. PMC1914209, F10

Caption: Working model for regulation of elicited cell death in soybean roots. The intact WGE from P. sojae is of very high molecular mass. Responses to this elicitor require an endo-β-1,3-glucanse (PR-2) for the release of elicitor active fragments (). While this enzyme is constitutively expressed at relatively low levels, elicitor fragments strongly activate further transcription of PR-2 (), amplifying the signaling pathway. Responses to WGE include the induced gene expression of CHR and IFS (M.Y. Graham, unpublished data), daidzein and glyceollin accumulation (), and cell death. Silencing of PR-2 or either IFS or CHR leads to suppression of the induction of daidzein and glyceollin and suppression of cell death in both WGE-treated tissues and incompatible infected tissues. Cell death is hypothesized to require both the accumulation of 5-deoxyisoflavonoids and generation of AOS, which may oxidize the isoflavonoids (e.g. to free radicals) that cause cell death. Although WGE is sufficient to induce cell death in uninfected tissues of all cultivars, in compatible infections we postulate that a virulence factor(s) from P. sojae suppresses either elicitor release (e.g. ) and/or the cell death process. We further hypothesize that interactions of Avr-1 gene products with their respective Rps 1 gene products, in turn, may act to counteract this suppression of cell death (not shown in the model).
